Organism: Homo sapiens
Category: Drug Action

Compounds and other labels in the diagram:
Rifaximin

Pathway: Rifaximin Drug Metabolism Action Pathway (PW145306)